Glycolysis / Gluconeogenesis; rn00680 Methane metabolism; rn00720 Carbon fixation pathways in prokaryotes; rn01100 Metabolic pathways; rn01110 Biosynthesis of secondary metabolites; rn01120 Microbial metabolism in diverse environments; rn01200 Carbon metabolism in Acinetobacter baumannii ATCC 19606 = CIP 70.34 = JCM 6841
Subsystem of Curated model of A. baumannii ATCC 19606 (BioModels MODEL2406250008), a genome-scale metabolic model of Acinetobacter baumannii ATCC 19606 = CIP 70.34 = JCM 6841. It holds 1 reaction and 3 genes.

1. Acetate:CoA ligase (AMP-forming), EC 6.2.1.1
   ATP + Acetate + CoA → AMP + Diphosphate + Acetyl-CoA  (cytoplasm)
   Genes: PROKKA_02495 or PROKKA_01207 or PROKKA_00999

Genes: PROKKA_02495, PROKKA_01207, PROKKA_00999